Regulon: RhaR regulon
Organism: Brachybacterium faecium DSM 4810
Source: RegPrecise 3
Regulator type: Transcription factor
Regulation mode: repressor
Size: 7 genes in 4 operons
Method: comparative genomics reconstruction; positions are relative to the first gene's start codon
Biological process: Rhamnose utilization
Effector: Rhamnose
Regulator family: LacI
Regulator locus tag: Bfae_29660
Regulog: RhaR - Micrococcineae

Regulated operons:
Operon ramA
  Site: AGCTTGAGTCGTTTCACACC at -91 (score 4.6)
  ramA (Bfae_29670): Alfa-L-rhamnosidase (EC 3.2.1.40)
Operon rhaR
  Site: GGTGTGAAACGACTCAAGCT at -150 (score 4.6)
  rhaR (Bfae_29660): Transcriptional regulator of rhamnose utilization, LacI family
Operon rhaI-rhaEW-rhaB
  Sites: ATCCTGAGACGTTTCAAGAA at -183 (score 4.6); GTGTTGAGTCGTTTCAAACA at -119 (score 5)
  rhaI (Bfae_29630): Predicted L-rhamnose isomerase RhaI (EC 5.3.1.14)
  rhaEW (Bfae_29640): Predicted rhamnulose-1-phosphate aldolase (EC 4.1.2.19) / Predicted lactaldehyde dehydrogenase (EC 1.2.1.22)
  rhaB (Bfae_29650): Rhamnulokinase (EC 2.7.1.5)
Operon rhaY-ramA2
  Site: GCTTTGAAACGAATCAATAT at -136 (score 5.5)
  rhaY (Bfae_28350): Predicted L-rhamnose permease RhaY
  ramA2 (Bfae_28340): alpha-L-rhamnosidase
